Text mining of the figure suggests these Homo sapiens genes: TLR4, ATG7, IL1B, ATG12, LAMP2, LAMP1, ATG5, NLRP3

Caption: The role of autophagy in adipocytes–macrophages cross-talk. In physiological conditions, autophagy regulates inflammation, ROS levels, and M1 to M2 shift in macrophages population. During inflammatory conditions, such as diabetes or HFD, autophagy is impaired in macrophages, which impair ROS regulation, cytokine production, and M1/M2 ratio. Concomitantly, increased inflammatory cytokines such as IL1β, IL18, and TNFα produced by M1 macrophages inhibit Akt signaling pathway in adipocytes, resulting in the development of insulin resistance. Leptin produced by adipocytes inhibits autophagy, which impact ER stress response and inflammation in adipocytes. ER, endoplasmic reticulum; HFD, high-fat diet; ROS, reactive oxygen species. Color images are available online.
Paper: Autophagy in Adipose Tissue Physiology and Pathophysiology. Maroua Ferhat, et al. Antioxid Redox Signal. 2019 Aug 20;31(6):487-501. PMC6653805, F6
Pathway figure: Autophagy in Adipose Tissue Physiology and Pathophysiology
